ModelSEED biochemistry: EC 1.14.13 (part 8 of 9)

1155 reactions.

6beta-hydroxylase (rxn17110): O2 + H+ + Lithocholate + NADH-P-OR-NOP <=> H2O + Murideoxycholic acid + NAD-P-OR-NOP. EC 1.14.13.94; MetaCyc 1.14.13.94-RXN; also called CYP3A10; cytochrome P450 3A10/lithocholic acid 6beta-hydroxylase; lithocholate 6beta-hydroxylase; lithocholate 6beta-monooxygenase
6beta-hydroxylase (rxn35627): NADH + O2 + H+ + Lithocholate => H2O + NAD + Murideoxycholic acid. EC 1.14.13.94; MetaCyc 1.14.13.94-RXN; also called CYP3A10; cytochrome P450 3A10/lithocholic acid 6beta-hydroxylase; lithocholate 6beta-hydroxylase; lithocholate 6beta-monooxygenase
5beta-cholestane-3alpha,7alpha-diol,NADPH:oxygen oxidoreductase(12alpha-hydroxylating) (rxn04983): NADPH + O2 + H+ + 5beta-Cholestane-3alpha,7alpha-diol => H2O + NADP + 3alpha,7alpha,12alpha-Trihydroxycoprostane. EC 1.14.13.96; KEGG R07204; MetaCyc 1.14.13.96-RXN; also called 5beta-cholestane-3alpha,7alpha-diol 12alpha-hydroxylase; 5beta-cholestane-3alpha,7alpha-diol 12alpha-monooxygenase; 5beta-cholestane-3alpha,7alpha-diol,NADPH:oxygen; 5beta-cholestane-3alpha,7alpha-diol,NADPH:oxygen oxidoreductase (12alpha-hydroxylating)
cytochrome P450 8B1 (rxn17112): O2 + H+ + 5beta-Cholestane-3alpha,7alpha-diol + NADH-P-OR-NOP <=> H2O + 3alpha,7alpha,12alpha-Trihydroxycoprostane + NAD-P-OR-NOP. EC 1.14.13.96; MetaCyc 1.14.13.96-RXN; also called 5beta-cholestane-3alpha,7alpha-diol 12alpha-hydroxylase; 5beta-cholestane-3alpha,7alpha-diol 12alpha-monooxygenase; 5beta-cholestane-3alpha,7alpha-diol,NADPH:oxygen oxidoreductase (12alpha-hydroxylating); CYP8B1
cytochrome P450 8B1 (rxn35628): NADH + O2 + H+ + 5beta-Cholestane-3alpha,7alpha-diol => H2O + NAD + 3alpha,7alpha,12alpha-Trihydroxycoprostane. EC 1.14.13.96; MetaCyc 1.14.13.96-RXN; also called 5beta-cholestane-3alpha,7alpha-diol 12alpha-hydroxylase; 5beta-cholestane-3alpha,7alpha-diol 12alpha-monooxygenase; 5beta-cholestane-3alpha,7alpha-diol,NADPH:oxygen oxidoreductase (12alpha-hydroxylating); CYP8B1
taurochenodeoxycholate,NADPH:oxygen oxidoreductase(6alpha-hydroxylating) (rxn04984): NADPH + O2 + H+ + Taurochenodeoxycholate => H2O + NADP + Taurohyocholate. EC 1.14.13.97; KEGG R07205; MetaCyc RXN-7976; also called CYP3A4; CYP4A21; oxidoreductase(6alpha-hydroxylating); taurochenodeoxycholate 6alpha-hydroxylase
lithocholate,NADPH:oxygen oxidoreductase(6alpha-hydroxylating) (rxn04985): NADPH + O2 + H+ + Lithocholate => H2O + NADP + Hyodeoxycholate. EC 1.14.13.97; KEGG R07206; MetaCyc RXN-7977; also called CYP3A4; CYP4A21; taurochenodeoxycholate 6alpha-hydroxylase; taurochenodeoxycholate 6alpha-monooxygenase
cholesterol,NADPH:oxygen oxidoreductase (24-hydroxylating) (rxn04986): NADPH + O2 + H+ + Cholesterol => H2O + NADP + Cerebrosterol. EC 1.14.13.98; KEGG R07207; MetaCyc 1.14.13.98-RXN; also called CYP46; CYP46A1; cholesterol 24-hydroxylase; cholesterol 24-monooxygenase
24-Hydroxycholesterol,NADPH:oxygen oxidoreductase(7alpha-hydroxylating) (rxn04987): NADPH + O2 + H+ + Cerebrosterol => H2O + NADP + (24S)-Cholest-5-ene-3beta,7alpha,24-triol. EC 1.14.13.99; KEGG R07208; also called (24S)-cholest-5-ene-3beta,24-diol,NADPH:oxygen; oxidoreductase(7alpha-hydroxylating)
24-hydroxycholesterol 7alpha-hydroxylase (rxn17114): NADPH + O2 + H+ + (24R)-24-hydroxycholesterol => H2O + NADP + (24R)-cholest-5-ene-3-beta,7-alpha,24-triol. EC 1.14.13.99; MetaCyc 1.14.13.99-RXN; also called (24R)-cholest-5-ene-3beta,24-diol,NADPH:oxygen oxidoreductase (7alpha-hydroxylating); 24-hydroxycholesterol 7alpha-monooxygenase; CYP39A1; CYP39A1 oxysterol 7alpha-hydroxylase
cholest-5-ene-3beta,27-diol,NADPH:oxygen oxidoreductase (7alpha-hydroxylating) (rxn03499): NADPH + O2 + H+ + 26-Hydroxycholesterol => H2O + NADP + 7alpha,27-Dihydroxycholesterol. EC 1.14.13.100, 1.14.13.17, 1.14.13.60; KEGG R07372; MetaCyc 1.14.13.60-RXN, RXN-7981; also called (7alpha-hydroxylating); 25-hydroxycholesterol 7alpha-hydroxylase; 25-hydroxycholesterol 7alpha-monooxygenase; 27-hydroxycholesterol,NADPH:oxygen oxidoreductase
cholest-5-ene-3beta,25-diol,NADPH:oxygen oxidoreductase(7alpha-hydroxylating) (rxn04988): NADPH + O2 + H+ + 25-Hydroxycholesterol => H2O + NADP + 7alpha,25-Dihydroxycholesterol. EC 1.14.13.100; KEGG R07209; MetaCyc RXN-7980; also called 25-hydroxycholesterol 7alpha-hydroxylase; 25-hydroxycholesterol 7alpha-monooxygenase; CYP7B1; CYP7B1 oxysterol 7alpha-hydroxylase
pregnenolone,NADPH:oxygen oxidoreductase (7alpha-hydroxylating) (rxn14164): NADPH + O2 + H+ + Pregnenolone => H2O + NADP + 7alpha-Hydroxypregnenolone. EC 1.14.13.100; KEGG R08943
3beta-hydroxy-5-cholestenoate,NADPH:oxygen oxidoreductase (7alpha-hydroxylating) (rxn14303): NADPH + O2 + H+ + 3beta-Hydroxy-5-cholestenoate => H2O + NADP + 3beta,7alpha-Dihydroxy-5-cholestenoate. EC 1.14.13.100; KEGG R08727; also called 3beta-hydroxy-5-cholestenoate,NADPH:oxygen oxidoreductase(7alpha-hydroxylating)
senecionine,NADPH:oxygen oxidoreductase (N-oxide-forming) (rxn05101): NADPH + O2 + H+ + Senecionine => H2O + NADP + Senecionine N-oxide. EC 1.14.13.101; KEGG R07373; MetaCyc 1.14.13.101-RXN; Rhea 11420, 11421, 11422, 11423; also called SNO; senecionine N-oxygenase; senecionine monooxygenase (N-oxide-forming)
R08207 (rxn11741): NADPH + O2 + H+ + Marmesin => 2 H2O + NADP + Acetone + Ficusin. EC 1.14.13.102; KEGG R08207; MetaCyc RXN-8386; also called (+)-marmesin,NADPH:oxygen oxidoreductase; CYP71AJ1; psoralen synthase
(+)-marmesin,NADPH:oxygen oxidoreductase (rxn24879): NADPH + O2 + H+ + Marmesin => 2 H2O + NADP + Acetone + Ficusin. EC 1.14.13.102; KEGG R08207; MetaCyc RXN-8386; also called CYP71AJ1; psoralen synthase; obsolete duplicate of rxn11741
sophoraflavanone-B,NADPH:oxygen oxidoreductase (2'-hydroxylating) (rxn14186): NADPH + O2 + H+ + Flavaprenin => H2O + NADP + Leachianone G. EC 1.14.13.103; KEGG R08922; MetaCyc 1.14.13.103-RXN; also called 8-DMAN 2'-hydroxylase; 8-dimethylallylnaringenin 2'-hydroxylase
8-dimethylallylnaringenin 2'-hydroxylase (rxn17068): O2 + H+ + Flavaprenin + NADH-P-OR-NOP <=> H2O + Leachianone G + NAD-P-OR-NOP. EC 1.14.13.103; MetaCyc 1.14.13.103-RXN; also called 8-DMAN 2'-hydroxylase; sophoraflavanone-B,NADPH:oxygen oxidoreductase (2'-hydroxylating)
8-dimethylallylnaringenin 2'-hydroxylase (rxn17070): O2 + H+ + Flavaprenin + NADH-P-OR-NOP <=> H2O + Leachianone G + NAD-P-OR-NOP. EC 1.14.13.103; MetaCyc 1.14.13.103-RXN; also called 8-DMAN 2'-hydroxylase; sophoraflavanone-B,NADPH:oxygen oxidoreductase (2'-hydroxylating); obsolete duplicate of rxn17068
8-dimethylallylnaringenin 2'-hydroxylase (rxn35615): NADH + O2 + H+ + Flavaprenin => H2O + NAD + Leachianone G. EC 1.14.13.103; MetaCyc 1.14.13.103-RXN; also called 8-DMAN 2'-hydroxylase; sophoraflavanone-B,NADPH:oxygen oxidoreductase (2'-hydroxylating)
8-dimethylallylnaringenin 2'-hydroxylase (rxn35616): NADPH + O2 + H+ + Flavaprenin => H2O + NADP + Leachianone G. EC 1.14.13.103; KEGG R08922; MetaCyc 1.14.13.103-RXN; also called 8-DMAN 2'-hydroxylase; sophoraflavanone-B,NADPH:oxygen oxidoreductase (2'-hydroxylating); obsolete duplicate of rxn14186
8-dimethylallylnaringenin 2'-hydroxylase (rxn35617): NADH + O2 + H+ + Flavaprenin => H2O + NAD + Leachianone G. EC 1.14.13.103; MetaCyc 1.14.13.103-RXN; also called 8-DMAN 2'-hydroxylase; sophoraflavanone-B,NADPH:oxygen oxidoreductase (2'-hydroxylating); obsolete duplicate of rxn35615
(+)-pulegone,NADPH:oxygen oxidoreductase (9-hydroxylating) (rxn14129): NADPH + O2 + H+ + Pulegone => 2 H2O + NADP + (+)-Menthofuran. EC 1.14.13.104; KEGG R08923; MetaCyc 1.14.13.104-RXN; also called (+)-MFS; (+)-menthofuran synthase; (+)-pulegone 9-hydroxylase; cytochrome P450 menthofuran synthase
monocyclic monoterpene ketone monooxygenase (rxn04252): (1R,4R)-Dihydrocarvone => (4R,7R)-4-Isopropenyl-7-methyl-2-oxo-oxepanone. EC 1.14.13.105; KEGG R06386; MetaCyc RXN-9391; not balanced as written (MI:O:1)
NADPH:oxygen oxidoreductase (rxn04253): (1R,4S)-Iso-dihydrocarvone => (4S,7R)-4-Isopropenyl-7-methyl-2-oxo-oxepanone. EC 1.14.13.105; KEGG R06387; MetaCyc RXN-9420; not balanced as written (MI:O:1)
NADPH:oxygen oxidoreductase (rxn04254): (1S,4R)-Iso-dihydrocarvone => (3S,6R)-6-Isopropenyl-3-methyl-2-oxo-oxepanone. EC 1.14.13.105; KEGG R06388; MetaCyc RXN-9435; not balanced as written (MI:O:1)
NADPH:oxygen oxidoreductase (rxn04255): (1S,4S)-Dihydrocarvone => (3S,6S)-6-Isopropenyl-3-methyl-2-oxo-oxepanone. EC 1.14.13.105; KEGG R06389; MetaCyc RXN-9431; not balanced as written (MI:O:1)
(1S,4R)-1-hydroxymenth-8-en-2-one,NADPH:oxygen oxidoreductase (rxn04266): NADPH + O2 + (1S,4R)-1-Hydroxy-2-oxolimonene => H2O + NADP + (3R)-3-Isopropenyl-6-oxoheptanoate. EC 1.14.13.105; KEGG R06400; MetaCyc RXN-15255; Rhea 55012, 55013, 55014, 55015; also called (1S,4R)-1-hydroxy-2-oxolimonene, NADPH:oxygen oxidoreductase
(-)-menthone,NADPH:oxygen oxidoreductase (rxn13988): NADPH + O2 + H+ + l-Menthone => H2O + NADP + Mentholactone. EC 1.14.13.105; KEGG R08925; MetaCyc RXN-9441; Rhea 32431, 32432, 32433, 32434; also called 1-hydroxy-2-oxolimonene 1,2-monooxygenase; MMKMO; dihydrocarvone 1,2-monooxygenase; monocyclic monoterpene ketone monooxygenase
(1R,4S)-1-hydroxymenth-8-en-2-one,NADPH:oxygen oxidoreductase (rxn16227): NADPH + O2 + H+ + (1R,4S)-1-Hydroxy-2-oxolimonene => H2O + NADP + (4S)-7-Hydroxy-4-isopropenyl-7-methyl-2-oxo-oxepanone. EC 1.14.13.105; KEGG R09390; MetaCyc RXN-9416
R09391 (rxn16228): (4S)-7-Hydroxy-4-isopropenyl-7-methyl-2-oxo-oxepanone => H+ + (3S)-3-Isopropenyl-6-oxoheptanoate. EC 1.14.13.105; KEGG R09391; MetaCyc RXN-9418
R09392 (rxn16229): (4R)-7-Hydroxy-4-isopropenyl-7-methyl-2-oxo-oxepanone => H+ + (3R)-3-Isopropenyl-6-oxoheptanoate. EC 1.14.13.105; KEGG R09392
monocyclic monoterpene ketone monooxygenase (rxn25537): NADPH + O2 + H+ + Dihydrocarvones => H2O + NADP + 4-isopropenyl-7-methyloxepan-2-one. EC 1.14.13.105; MetaCyc RXN-9390; also called (-)-menthone,NADPH:oxygen oxidoreductase; 1-hydroxy-2-oxolimonene 1,2-monooxygenase; MMKMO; dihydrocarvone 1,2-monooxygenase
monocyclic monoterpene ketone monooxygenase (rxn25541): NADPH + O2 + H+ + Iso-dihydrocarvones => H2O + NADP + 6-isopropenyl-3-methyloxepan-2-one. EC 1.14.13.105; MetaCyc RXN-9395; also called (-)-menthone,NADPH:oxygen oxidoreductase; 1-hydroxy-2-oxolimonene 1,2-monooxygenase; MMKMO; dihydrocarvone 1,2-monooxygenase
RXN-9396.c (rxn25542): NADPH + O2 + H+ + (1R,4R)-Dihydrocarvone => H2O + NADP + (3R,6R)-6-isopropenyl-3-methyloxepan-2-one. EC 1.14.13.105; MetaCyc RXN-9396; Rhea 32587, 32588, 32589, 32590
monocyclic monoterpene ketone monooxygenase (rxn25556): NADPH + O2 + H+ + 1-Hydroxy-2-oxolimonenes => H2O + NADP + 3-Isopropenyl-4H-hexano-lactones. EC 1.14.13.105; MetaCyc RXN-9414; also called (-)-menthone,NADPH:oxygen oxidoreductase; 1-hydroxy-2-oxolimonene 1,2-monooxygenase; MMKMO; dihydrocarvone 1,2-monooxygenase
RXN-9415.c (rxn25557): NADPH + O2 + H+ + (1S,4R)-1-Hydroxy-2-oxolimonene => H2O + NADP + (3R,6R)-3-isopropenyl-4-hydroxy-hexano-6-lactone. EC 1.14.13.105; MetaCyc RXN-9415
monocyclic monoterpene ketone monooxygenase (rxn25571): NADPH + O2 + H+ + Menthones => H2O + NADP + 7-isopropyl-4-methyloxepan-2-ones. EC 1.14.13.105; MetaCyc RXN-9440; also called (-)-menthone,NADPH:oxygen oxidoreductase; 1-hydroxy-2-oxolimonene 1,2-monooxygenase; MMKMO; dihydrocarvone 1,2-monooxygenase
RXN-9442.c (rxn25572): NADPH + O2 + H+ + (+)-Menthone => H2O + NADP + (4S,7R)-7-isopropyl-4-methyloxepan-2-one. EC 1.14.13.105; MetaCyc RXN-9442; Rhea 54872, 54873, 54874, 54875
monocyclic monoterpene ketone monooxygenase (rxn25949): 3-Isopropenyl-4H-hexano-lactones => H+ + 3-Isopropenyl-6-oxoheptanoates. EC 1.14.13.105; MetaCyc RXN-9955; Rhea 32599, 32600, 32601, 32602; also called (-)-menthone,NADPH:oxygen oxidoreductase; 1-hydroxy-2-oxolimonene 1,2-monooxygenase; MMKMO; dihydrocarvone 1,2-monooxygenase
monocyclic monoterpene ketone monooxygenase (rxn39702): NADPH + O2 + H+ + (1R,4R)-Dihydrocarvone => H2O + NADP + (4R,7R)-4-Isopropenyl-7-methyl-2-oxo-oxepanone. EC 1.14.13.105; KEGG R06386; MetaCyc RXN-9391; Rhea 52824, 52825, 52826, 52827
(+)-epi-isozizaene,NADPH:oxygen oxidoreductase (5S-hydroxylating) (rxn15821): NADPH + O2 + H+ + epi-Isozizaene => H2O + NADP + (5S)-Albaflavenol. EC 1.14.13.106; KEGG R08851; MetaCyc RXN-9350; also called (+)-epi-isozizaene,NADPH:oxygen oxidoreductase (5-hydroxylating); CYP170A1; epi-isozizaene 5-monooxygenase
(5S)-albaflavenol,NADPH:oxygen 5-oxidoreductase (rxn15822): NADPH + O2 + H+ + (5S)-Albaflavenol => 2 H2O + NADP + Albaflavenone. EC 1.14.13.106; KEGG R08852; MetaCyc RXN-9352; also called (+)-epi-isozizaene,NADPH:oxygen oxidoreductase (5-hydroxylating); CYP170A1; epi-isozizaene 5-monooxygenase
(+)-epi-isozizaene,NADPH:oxygen oxidoreductase (5R-hydroxylating) (rxn15823): NADPH + O2 + H+ + epi-Isozizaene => H2O + NADP + (5R)-Albaflavenol. EC 1.14.13.106; KEGG R08853; MetaCyc RXN-9351; also called (+)-epi-isozizaene,NADPH:oxygen oxidoreductase (5-hydroxylating); CYP170A1; epi-isozizaene 5-monooxygenase
(5R)-albaflavenol,NADPH:oxygen 5-oxidoreductase (rxn15824): NADPH + O2 + H+ + (5R)-Albaflavenol => 2 H2O + NADP + Albaflavenone. EC 1.14.13.106; KEGG R08854; MetaCyc RXN-9353; also called (+)-epi-isozizaene,NADPH:oxygen oxidoreductase (5-hydroxylating); CYP170A1; epi-isozizaene 5-monooxygenase
epi-isozizaene 5-monooxygenase (rxn23461): 2 NADPH + 2 O2 + 2 H+ + epi-Isozizaene => 3 H2O + 2 NADP + Albaflavenone. EC 1.14.13.106; KEGG R10072; MetaCyc RXN-13194
limonene 1,2-monooxygenase (rxn04264): NADH + O2 + H+ + (+)-Limonene => H2O + NAD + Limonene oxide. EC 1.14.13.107; KEGG R06398; also called (+)-limonene,NADH:oxygen oxidoreductase
(S)-limonene,NADH:oxygen oxidoreductase (rxn16222): NADH + O2 + H+ + Limonene => H2O + NAD + (4S)-Limonene-1,2-epoxide. EC 1.14.13.107; KEGG R09385
(S)-limonene,NADPH:oxygen oxidoreductase (rxn16226): NADPH + O2 + H+ + Limonene => H2O + NADP + (4S)-Limonene-1,2-epoxide. EC 1.14.13.107; KEGG R09389
limonene,NADPH:oxygen oxidoreductase (rxn16230): NADPH + O2 + H+ + (+)-Limonene => H2O + NADP + Limonene oxide. EC 1.14.13.107; KEGG R09393
limonene,NAD(P)H:oxygen oxidoreductase (rxn25549): O2 + H+ + (+)-Limonene + NADH-P-OR-NOP <=> H2O + 4R-Limonene-1-2-epoxides + NAD-P-OR-NOP. EC 1.14.13.107; MetaCyc RXN-9407; also called limonene 1,2-monooxygenase
limonene,NAD(P)H:oxygen oxidoreductase (rxn25551): O2 + H+ + Limonene + NADH-P-OR-NOP <=> H2O + 4S-limonene-1-2-epoxides + NAD-P-OR-NOP. EC 1.14.13.107; MetaCyc RXN-9409; also called limonene 1,2-monooxygenase
limonene,NAD(P)H:oxygen oxidoreductase (rxn37412): NADPH + O2 + H+ + (+)-Limonene => H2O + NADP + (+)-(1S,4R)-limonene-1,2- epoxide. EC 1.14.13.107; MetaCyc RXN-9407; also called limonene 1,2-monooxygenase
limonene,NAD(P)H:oxygen oxidoreductase (rxn37413): NADH + O2 + H+ + (+)-Limonene => H2O + NAD + (+)-(1S,4R)-limonene-1,2- epoxide. EC 1.14.13.107; MetaCyc RXN-9407; also called limonene 1,2-monooxygenase
limonene,NAD(P)H:oxygen oxidoreductase (rxn37414): NADPH + O2 + H+ + (+)-Limonene => H2O + NADP + (+)-(1R,4R)-limonene-1,2- epoxide. EC 1.14.13.107; MetaCyc RXN-9407; also called limonene 1,2-monooxygenase
limonene,NAD(P)H:oxygen oxidoreductase (rxn37415): NADH + O2 + H+ + (+)-Limonene => H2O + NAD + (+)-(1R,4R)-limonene-1,2- epoxide. EC 1.14.13.107; MetaCyc RXN-9407; also called limonene 1,2-monooxygenase
limonene,NAD(P)H:oxygen oxidoreductase (rxn37416): NADPH + O2 + H+ + Limonene => H2O + NADP + (-)-(1S,4S)-limonene-1,2- epoxide. EC 1.14.13.107; MetaCyc RXN-9409; also called limonene 1,2-monooxygenase
limonene,NAD(P)H:oxygen oxidoreductase (rxn37417): NADH + O2 + H+ + Limonene => H2O + NAD + (-)-(1S,4S)-limonene-1,2- epoxide. EC 1.14.13.107; MetaCyc RXN-9409; also called limonene 1,2-monooxygenase
limonene,NAD(P)H:oxygen oxidoreductase (rxn37418): NADPH + O2 + H+ + Limonene => H2O + NADP + (-)-(1R,4S)-limonene-1,2- epoxide. EC 1.14.13.107; MetaCyc RXN-9409; also called limonene 1,2-monooxygenase
limonene,NAD(P)H:oxygen oxidoreductase (rxn37419): NADH + O2 + H+ + Limonene => H2O + NAD + (-)-(1R,4S)-limonene-1,2- epoxide. EC 1.14.13.107; MetaCyc RXN-9409; also called limonene 1,2-monooxygenase
Abietadiene,NADPH:oxygen oxidoreductase (18-hydroxylating) (rxn04224): Abietadiene => Abietol. EC 1.14.13.108; KEGG R06351; MetaCyc RXN-8507; also called abietadiene hydroxylase; not balanced as written (MI:O:1)
Abietadienol,NADPH:oxygen oxidoreductase (18-hydroxylating) (rxn04227): Abietol => 2 H+ + Abietal. EC 1.14.13.109; dG'0 -6.6 +/- 0.5 kcal/mol (eQuilibrator); KEGG R06354; MetaCyc RXN-12799; also called CYP720B1; PtAO; abietadienol hydroxylase; not balanced as written (CI:2)
Geranylgeraniol,NADPH:oxygen oxidoreductase (18-hydroxylating) (rxn15986): NADPH + O2 + H+ + Geranylgeraniol => H2O + NADP + Plaunotol. EC 1.14.13.110; KEGG R09122; MetaCyc RXN-10626; also called GGOH-18-hydroxylase; geranylgeraniol 18-hydroxylase
methanesulfonate,NADH:oxygen oxidoreductase (rxn16355): NADH + O2 + H+ + methanesulfonate => H2O + NAD + Formaldehyde + Sulfite. EC 1.14.13.111; KEGG R09513; MetaCyc RXN-9770; Rhea 26077, 26078, 26079, 26080; also called MSA monooxygenase; MSAMO; MsmABC; mesylate monooxygenase
22alpha-hydroxy-5alpha-campestan-3-one,NADPH:oxygen oxidoreductase (C-23-hydroxylating) (rxn11687): 22alpha-Hydroxy-5alpha-campestan-3-one => 3-Dehydro-6-deoxoteasterone. EC 1.14.13.112; KEGG R07791; MetaCyc RXN-11101; also called 3-epi-6-deoxocathasterone 23-monooxygenase; 3-epi-6-deoxocathasterone,NADPH:oxygen oxidoreductase (C-23-hydroxylating); CYP90C1; CYP90D1; not balanced as written (MI:O:1)
cytochrome P450 90C1 (rxn21353): NADPH + O2 + H+ + 6-Deoxocathasterone => H2O + NADP + 6-Deoxotyphasterol. EC 1.14.13.112; MetaCyc RXN-11052; also called 3-epi-6-deoxocathasterone 2,3-monooxygenase; 3-epi-6-deoxocathasterone 23-monooxygenase; 3-epi-6-deoxocathasterone,NADPH:oxygen oxidoreductase (C-23-hydroxylating); CYP90C1
cytochrome P450 90C1 (rxn21400): NADPH + O2 + H+ + 22alpha-Hydroxy-5alpha-campestan-3-one => H2O + NADP + 3-Dehydro-6-deoxoteasterone. EC 1.14.13.112; KEGG R07791; MetaCyc RXN-11101; also called 3-epi-6-deoxocathasterone 2,3-monooxygenase; 3-epi-6-deoxocathasterone 23-monooxygenase; 3-epi-6-deoxocathasterone,NADPH:oxygen oxidoreductase (C-23-hydroxylating); CYP90C1
R_R07791_c (rxn31531): 22alpha-Hydroxy-5alpha-campestan-3-one => 3-Dehydro-6-deoxoteasterone. EC 1.14.13.112; KEGG R07791; MetaCyc RXN-11101; also called 22alpha-hydroxy-5alpha-campestan-3-one,NADPH:oxygen oxidoreductase (C-23-hydroxylating); 3-epi-6-deoxocathasterone 23-monooxygenase; 3-epi-6-deoxocathasterone,NADPH:oxygen oxidoreductase (C-23-hydroxylating); CYP90C1; not balanced as written (MI:O:1); obsolete duplicate of rxn11687
3-epi-6-deoxocathasterone 2,3-monooxygenase (rxn38325): NADPH + O2 + H+ + 6-Deoxocathasterone => H2O + NADP + 6-Deoxotyphasterol. EC 1.14.13.112; MetaCyc RXN-11052; also called 3-epi-6-deoxocathasterone 23-monooxygenase; 3-epi-6-deoxocathasterone,NADPH:oxygen oxidoreductase (C-23-hydroxylating); CYP90C1; CYP90D1; obsolete duplicate of rxn21353
3-epi-6-deoxocathasterone 2,3-monooxygenase (rxn38326): NADPH + O2 + H+ + 22alpha-Hydroxy-5alpha-campestan-3-one => H2O + NADP + 3-Dehydro-6-deoxoteasterone. EC 1.14.13.112; KEGG R07791; MetaCyc RXN-11101; also called 3-epi-6-deoxocathasterone 23-monooxygenase; 3-epi-6-deoxocathasterone,NADPH:oxygen oxidoreductase (C-23-hydroxylating); CYP90C1; CYP90D1; obsolete duplicate of rxn21400
urate,NADH:oxygen oxidoreductase (5-hydroxyisourate forming) (rxn16356): NADH + O2 + H+ + Urate => H2O + NAD + 5-Hydroxyisourate. EC 1.14.13.113; KEGG R09514; MetaCyc RXN-11186; Rhea 27329, 27330, 27331, 27332; also called FAD-dependent urate hydroxylase; FAD-dependent urate oxidase; HpxO enzyme; urate hydroxylase
unnamed reaction (rxn42197): NADH + O2 + H+ + Urate <=> H2O + NAD. EC 1.14.13.113; MetaCyc RXN-11186; not balanced as written (MI:C:-5/H:-4/N:-4/O:-4)
6-hydroxynicotinate,NADH:oxygen oxidoreductase (3-hydroxylating, decarboxylating) (rxn12746): NADH + O2 + 2 H+ + 6-Hydroxynicotinate => H2O + NAD + CO2 + 2,5-Dihydroxypyridine. EC 1.14.13.114; KEGG R08764; MetaCyc RXN-7573; BiGG 6HNACMO; Rhea 27333, 27334, 27335, 27336; also called 6-hydroxynicotinate 3-monooxygenase; 6-hydroxynicotinic acid monooxygenase; 6HNA monooxygenase; HNA-3-monooxygenase
6-hydroxynicotinate 3-monooxygenase (rxn24314): NADH + O2 + 2 H+ + 6-Hydroxynicotinate => H2O + NAD + CO2 + 2,5-Dihydroxypyridine. EC 1.14.13.114; KEGG R08764; MetaCyc RXN-7573; BiGG 6HNACMO; Rhea 27333, 27334, 27335, 27336; also called 6-hydroxynicotinate,NADH:oxygen oxidoreductase (3-hydroxylating, decarboxylating); 6-hydroxynicotinic acid monooxygenase; 6HNA monooxygenase; HNA-3-monooxygenase; obsolete duplicate of rxn12746
(+)-columbianetin,NADPH:oxygen oxidoreductase (rxn15897): NADPH + O2 + H+ + (+)-Columbianetin => 2 H2O + NADP + Acetone + Angelicin. EC 1.14.13.115; KEGG R09002
angelicin synthase (rxn25768): NADPH + O2 + H+ + Columbianetin => 2 H2O + NADP + Acetone + Angelicin. EC 1.14.13.115; MetaCyc RXN-9689; also called (+)-columbianetin,NADPH:oxygen oxidoreductase; CYP71AJ4 (gene name)
geranylhydroquinone,NADPH:oxygen oxidoreductase (3''-hydroxylating) (rxn15912): NADPH + O2 + H+ + Geranylhy droquinone => H2O + NADP + 3''-Hydroxy-geranylhydroquinone. EC 1.14.13.116; KEGG R09042; MetaCyc RXN-8922; also called GHQ 3''-hydroxylase; geranylhydroquinone 3''-hydroxylase
geranylhydroquinone,NADPH:oxygen oxidoreductase (3''-hydroxylating) (rxn25235): NADPH + O2 + H+ + Geranylhy droquinone => H2O + NADP + 3''-Hydroxy-geranylhydroquinone. EC 1.14.13.116; KEGG R09042; MetaCyc RXN-8922; also called GHQ 3''-hydroxylase; geranylhydroquinone 3''-hydroxylase; obsolete duplicate of rxn15912
L-isoleucine,NADPH:oxygen oxidoreductase (N-hydroxylating) (rxn16240): 2 NADPH + 2 O2 + 2 H+ + L-Isoleucine => 3 H2O + 2 NADP + CO2 + 2-methylbutanal oxime. EC 1.14.13.117; KEGG R09403
CYP79D3 (rxn17073): 2 NADPH + 2 O2 + 2 H+ + L-Isoleucine => 3 H2O + 2 NADP + CO2 + (E)-2-methylbutanal oxime. EC 1.14.13.117; MetaCyc 1.14.13.117-RXN; also called CYP79D4; L-isoleucine,NADPH:oxygen oxidoreductase (N-hydroxylating); isoleucine N-monooxygenase
CYP79D3 (rxn17074): 2 NADPH + 2 O2 + 2 H+ + L-Isoleucine => 3 H2O + 2 NADP + CO2 + (E)-2-methylbutanal oxime. EC 1.14.13.117; MetaCyc 1.14.13.117-RXN; also called CYP79D4; L-isoleucine,NADPH:oxygen oxidoreductase (N-hydroxylating); isoleucine N-monooxygenase; obsolete duplicate of rxn17073
L-valine,NADPH:oxygen oxidoreductase (N-hydroxylating, decarboxylating) (rxn14165): 2 NADPH + 2 O2 + 2 H+ + L-Valine => 3 H2O + 2 NADP + CO2 + Isobutyraldehyde oxime. EC 1.14.13.118; KEGG R08663; MetaCyc 1.14.13.118-RXN; also called CYP79D1; CYP79D2; L-valine,NADPH:oxygen oxidoreductase (N-hydroxylating); L-valine,NADPH:oxygen oxidoreductase (N-hydroxylating,decarboxylating)
valine N-monooxygenase (rxn17075): 2 NADPH + 2 O2 + 2 H+ + L-Valine => 3 H2O + 2 NADP + CO2 + Isobutyraldehyde oxime. EC 1.14.13.118; KEGG R08663; MetaCyc 1.14.13.118-RXN; also called CYP79D1; CYP79D2; L-valine,NADPH:oxygen oxidoreductase (N-hydroxylating); L-valine,NADPH:oxygen oxidoreductase (N-hydroxylating, decarboxylating); obsolete duplicate of rxn14165
5-epiaristolochene 1,3-dihydroxylase (rxn17076): 2 O2 + 2 H+ + 5-Epiaristolochene + 2 NADH-P-OR-NOP <=> 2 H2O + Capsidiol + 2 NAD-P-OR-NOP. EC 1.14.13.119; MetaCyc 1.14.13.119-RXN; also called 5-epi-aristolochene 1,3-dihydroxylase; 5-epiaristolochene,NADPH:oxygen oxidoreductase (1- and 3-hydroxylating); EAH
5-epiaristolochene 1,3-dihydroxylase (rxn35618): 2 NADH + 2 O2 + 2 H+ + 5-Epiaristolochene => 2 H2O + 2 NAD + Capsidiol. EC 1.14.13.119; MetaCyc 1.14.13.119-RXN; also called 5-epi-aristolochene 1,3-dihydroxylase; 5-epiaristolochene,NADPH:oxygen oxidoreductase (1- and 3-hydroxylating); EAH
germacra-1(10),4,11(13)-trien-12-oate,NADPH:oxygen oxidoreductase (6alpha-hydroxylating) (rxn16419): NADPH + O2 + 2 H+ + Germacrene A acid => 2 H2O + NADP + Costunolide. EC 1.14.13.120; KEGG R09575; MetaCyc RXN-8971; also called costunolide synthase
(-)-vetispiradiene,NADPH:oxygen 2alpha-oxidoreductase (rxn16420): NADPH + O2 + H+ + Vetispiradiene => H2O + NADP + Solavetivol. EC 1.14.13.121; KEGG R09576; MetaCyc RXN-4842; also called (-)-vetispiradiene monooxygenase; HPO; Hyoscymus muticus premnaspirodiene oxygenase
solavetivol,NADPH:oxygen 2-oxidoreductase (rxn16421): NADPH + O2 + H+ + Solavetivol => 2 H2O + NADP + Solavetivone. EC 1.14.13.121; KEGG R09577; MetaCyc RXN-11907; also called (-)-vetispiradiene,NADPH:oxygen 2alpha-oxidoreductase; HPO; Hyoscymus muticus premnaspirodiene oxygenase; solavetivol monooxygenase
RXN-13397.c (rxn23644): 2 NADPH + 2 O2 + 2 H+ + Vetispiradiene => 3 H2O + 2 NADP + Solavetivone. EC 1.14.13.121; KEGG R10073; MetaCyc RXN-13397
RXN-13398.c (rxn23645): 2 NADPH + 2 O2 + 2 H+ + Chlorophyllide => 3 H2O + 2 NADP + Chlorophyllide b. EC 1.14.13.122; KEGG R10080; MetaCyc RXN-13398; also called chlorophyllide-a oxygenase
(+)-germacrene-A,NADPH:oxygen oxidoreductase (12-hydroxylating) (rxn16391): NADPH + O2 + H+ + (+)-Germacrene A => H2O + NADP + Germacra-1(10),4,11(13)-trien-12-ol. EC 1.14.13.123; KEGG R09549; MetaCyc RXN-8962; also called germacrene A hydroxylase
L-phenylalanine,NADPH:oxygen oxidoreductase (N-hydroxylating, decarboxylating) (rxn14209): 2 NADPH + 2 O2 + L-Phenylalanine + 2 H+ => 3 H2O + 2 NADP + CO2 + (Z)-Phenylacetaldehyde oxime. EC 1.14.13.124; KEGG R08652
L-phenylalanine,NADPH:oxygen oxidoreductase (N-hydroxylating) (rxn16422): 2 NADPH + 2 O2 + L-Phenylalanine + 2 H+ => 3 H2O + 2 NADP + CO2 + (E)-Phenylacetaldoxime. EC 1.14.13.124; KEGG R09578
L-phenylalanine,NADPH:oxygen oxidoreductase (N-hydroxylating) (rxn16423): NADPH + O2 + L-Phenylalanine => H2O + NADP + N-Hydroxy-L-phenylalanine. EC 1.14.13.124; KEGG R09579; MetaCyc RXN-12066; also called CYP79A2; phenylalanine N-hydroxylase; phenylalanine N-monooxygenase
N-hydroxy-L-phenylalanine,NADPH:oxygen oxidoreductase (N-hydroxylating) (rxn16424): NADPH + O2 + H+ + N-Hydroxy-L-phenylalanine => H2O + NADP + N,N-Dihydroxy-L-phenylalanine. EC 1.14.13.124; KEGG R09580; MetaCyc RXN-12067; also called CYP79A2; L-phenylalanine,NADPH:oxygen oxidoreductase (N-hydroxylating); N-hydroxy-L-phenylalanine N-monooxygenase; phenylalanine N-hydroxylase
R09581 (rxn16425): H+ + N,N-Dihydroxy-L-phenylalanine => H2O + CO2 + (E)-Phenylacetaldoxime. EC 1.14.13.124; KEGG R09581; Rhea 25000, 25001, 25002, 25003
L-phenylalanine N-monooxygenase (rxn23961): 2 NADPH + 2 O2 + L-Phenylalanine + 2 H+ => 3 H2O + 2 NADP + CO2 + N-Benzylformamide. EC 1.14.13.124; MetaCyc RXN-4602
L-tryptophan,NADPH:oxygen oxidoreductase (N-hydroxylating, decarboxylating) (rxn14002): 2 NADPH + 2 O2 + L-Tryptophan + 2 H+ => 3 H2O + 2 NADP + CO2 + 3-Indoleacetaldoxime. EC 1.14.13.125; KEGG R08160; MetaCyc RXN-1402; also called CYP79B1; CYP79B2; CYP79B3; L-tryptophan,NADPH:oxygen oxidoreductase (N-hydroxylating)
L-tryptophan,NADPH:oxygen oxidoreductase (N-hydroxylating) (rxn16426): NADPH + O2 + L-Tryptophan => H2O + NADP + N-Hydroxy-L-tryptophan. EC 1.14.13.125; KEGG R09583; MetaCyc RXN-12061; also called CYP79B1; CYP79B2; CYP79B3; tryptophan N-hydroxylase
N-hydroxy-L-tryptophan,NADPH:oxygen oxidoreductase (N-hydroxylating) (rxn16427): NADPH + O2 + H+ + N-Hydroxy-L-tryptophan => H2O + NADP + N,N-Dihydroxy-L-tryptophan. EC 1.14.13.125; KEGG R09584; MetaCyc RXN-12062; also called CYP79B1; CYP79B2; CYP79B3; L-tryptophan,NADPH:oxygen oxidoreductase (N-hydroxylating)
R09585 (rxn16428): H+ + N,N-Dihydroxy-L-tryptophan => H2O + CO2 + 3-Indoleacetaldoxime. EC 1.14.13.125; KEGG R09585; MetaCyc RXN-12063; Rhea 25013, 25014, 25015, 25016; also called L-tryptophan,NADPH:oxygen oxidoreductase (N-hydroxylating); N,N-dihydroxy-L-tryptophan carboxy-lyase
tryptophan N-hydroxylase (rxn22367): NADPH + O2 + L-Tryptophan => H2O + NADP + N-Hydroxy-L-tryptophan. EC 1.14.13.125; KEGG R09583; MetaCyc RXN-12061; also called CYP79B1; CYP79B2; CYP79B3; L-tryptophan,NADPH:oxygen oxidoreductase (N-hydroxylating); obsolete duplicate of rxn16426
tryptophan N-hydroxylase (rxn22368): NADPH + O2 + H+ + N-Hydroxy-L-tryptophan => H2O + NADP + N,N-Dihydroxy-L-tryptophan. EC 1.14.13.125; KEGG R09584; MetaCyc RXN-12062; also called CYP79B1; CYP79B2; CYP79B3; L-tryptophan,NADPH:oxygen oxidoreductase (N-hydroxylating); obsolete duplicate of rxn16427
L-tryptophan,NADPH:oxygen oxidoreductase (N-hydroxylating) (rxn22369): H+ + N,N-Dihydroxy-L-tryptophan => H2O + CO2 + 3-Indoleacetaldoxime. EC 1.14.13.125; KEGG R09585; MetaCyc RXN-12063; Rhea 25013, 25014, 25015, 25016; also called N,N-dihydroxy-L-tryptophan carboxy-lyase; obsolete duplicate of rxn16428
tryptophan N-hydroxylase (rxn23701): 2 NADPH + 2 O2 + L-Tryptophan + 2 H+ => 3 H2O + 2 NADP + CO2 + 3-Indoleacetaldoxime. EC 1.14.13.125; KEGG R08160; MetaCyc RXN-1402; also called CYP79B1; CYP79B2; CYP79B3; L-tryptophan,NADPH:oxygen oxidoreductase (N-hydroxylating); obsolete duplicate of rxn14002
calcitriol,NADPH:oxygen oxidoreductase (24-hydroxylating) (rxn16357): NADPH + O2 + H+ + Calcitriol => H2O + NADP + Calcitetrol. EC 1.14.13.126; KEGG R09515; MetaCyc RXN-9830; also called CYP24A1; vitamin D3 24-hydroxylase
calcidiol,NADPH:oxygen oxidoreductase (24-hydroxylating) (rxn16358): NADPH + O2 + H+ + Calcidiol => H2O + NADP + Secalciferol. EC 1.14.13.126; KEGG R09516; MetaCyc RXN-12069; also called CYP24A1; calcitriol,NADPH:oxygen oxidoreductase (24-hydroxylating); vitamin D3 24-hydroxylase
3-(3-hydroxyphenyl)propanoate,NADH:oxygen oxidoreductase (2-hydroxylating) (rxn04601): NADH + O2 + H+ + Dihydro-3-coumaric acid => H2O + NAD + 2,3-Dihydroxyphenylpropanoate. EC 1.14.13.127; KEGG R06786; MetaCyc MHPHYDROXY-RXN; BiGG 3HPPPNH; Rhea 24785, 24786, 24787, 24788; also called 3-(3-hydroxy-phenyl)propionate hydroxylase; 3-(3-hydroxyphenyl)propanoate hydroxylase; mhpA (gene name)
(2E)-3-(3-hydroxyphenyl)prop-2-enoate,NADH:oxygen oxidoreductase (2-hydroxylating) (rxn04602): NADH + O2 + H+ + 3-Coumaric acid => H2O + NAD + 2,3-dihydroxicinnamic acid. EC 1.14.13.127; KEGG R06787; MetaCyc RXN-10040; Rhea 27846, 27847, 27848, 27849; also called 3-(3-hydroxyphenyl)propanoate hydroxylase; 3-(3-hydroxyphenyl)propanoate,NADH:oxygen oxidoreductase (2-hydroxylating); mhpA (gene name)
7-methylxanthine:oxygen oxidoreductase (demethylating) (rxn07755): NADH + O2 + H+ + 7-Methylxanthine => H2O + NAD + Formaldehyde + XAN. EC 1.14.13.128; KEGG R07965; MetaCyc RXN-11518; Rhea 30311, 30312, 30313, 30314; also called 7-methylxanthine demethylase; heteroxanthine demethylase (NADH); heteroxanthine demethylase (NADPH)
7-methylxanthine:oxygen oxidoreductase (demethylating) (rxn07756): NADPH + O2 + H+ + 7-Methylxanthine => H2O + NADP + Formaldehyde + XAN. EC 1.14.13.128; KEGG R07966; MetaCyc RXN-11518; Rhea 30307, 30308, 30309, 30310; also called 7-methylxanthine demethylase; heteroxanthine demethylase (NADH); heteroxanthine demethylase (NADPH)
heteroxanthine demethylase (NADH) (rxn21901): O2 + H+ + 7-Methylxanthine + NADH-P-OR-NOP <=> H2O + Formaldehyde + XAN + NAD-P-OR-NOP. EC 1.14.13.128; MetaCyc RXN-11518; also called 7-methylxanthine demethylase; 7-methylxanthine:oxygen oxidoreductase (demethylating); heteroxanthine demethylase (NADPH)